# Bcav_0410 regulon

Organism: Beutenbergia cavernae DSM 12333
Source: RegPrecise 3
Regulator type: Transcription factor
Size: 3 genes in 1 operons
Method: comparative genomics reconstruction; positions are relative to the first gene's start codon

Regulated operons:
- Bcav_0409-Bcav_0408-Bcav_0407. Site: GAAGTGGTCCCC-(12)-CAACTGGACCAG at -103 (score 7.3). Genes: Bcav_0409: hypothetical protein; Bcav_0408: hypothetical protein; Bcav_0407: hypothetical protein.

Biological process: Metabolite transport
Regulator family: GntR/MocR
Regulator locus tag: Bcav_0410
Regulog: Bcav_0410 - Micrococcineae
